Text mining of the figure suggests these Homo sapiens genes: TAM, STAT1, STAT2, CGAS

Caption: DENV interacts with target cells via one or more host factors that enhance attachment. DENV subsequently is internalized by endocytosis and fuses with membranes of the late endosome in a pH-dependent manner. Virus binding and membrane fusion is orchestrated by the envelope (E) protein, which is composed of three domains (top center, DI, shown in red; DII, shown in yellow; and DIII, shown in blue). Viral RNA translation and replication occurs in association with membranes of the endoplasmic reticulum (ER). Newly synthesized viral RNA is packaged into immature virions, which bud into the ER lumen. During egress, the virion undergoes a maturation step defined by cleavage of the prM protein by furin proteases (orange spheres). DENV infection is detected by host pattern recognition receptors that selectively bind viral RNA molecules including TLRs and RIG-I-like receptors (RLRs). Additionally, DENV infection activates the DNA sensor cGAS and STING pathway via unknown mechanisms. These cell-intrinsic host defense systems stimulate the production of IFNs to promote expression of antiviral ISGs. DENV has evolved mechanisms to antagonize antiviral pathways including the NS2B/3-mediated cleavage of STING and NS5-mediated degradation of STAT2. (Inset) An increasingly detailed understanding of the structural basis of antibody recognition has emerged. Antibodies have been characterized that bind epitopes (in green) on the virion comprised of a single or multiple E proteins. For example, the DIII lateral ridge epitope is contained within a single E protein (top), whereas the E-dimer-dependent quaternary epitope is composed of residues of both E proteins in the anti-parallel dimer (bottom). In contrast, other mAbs bind epitopes not predicted to be accessible using existing models of virion structure (middle).
Paper: Molecular Insight into Dengue Virus Pathogenesis and its Implications for Disease Control. Michael S. Diamond, et al. Cell. ;162(3):488-492. PMC4522276, F1
Pathway figure: Molecular Insight into Dengue Virus Pathogenesis and its Implications for Disease Control
